Decrease, Intracellular pH leads to Increase, Cytotoxicity
Key event relationship 886, AOP-Wiki
Upstream event: Decrease, Intracellular pH
Downstream event: Increase, Cytotoxicity

Part of:
- Intracellular Acidification Induced Olfactory Epithelial Injury Leading to Site of Contact Nasal Tumors (AOP 136)

Description:
pH reduction results in protonation of cellular macromolecules (e.g. proteins, lipids, enzymes, transporters, RNA), leading to disruption of function, eventually leading to loss of cellular homeostasis and cell death.

Biological plausibility:
Cellular pH is regulated in a narrow range by intracellular buffers, and proton pumps[1]. It is highly plausible that reductions in cellular pH would become cytotoxic as disruption of the normal structure and function of cellular macromolecules increases.

Empirical evidence:
Support for this linkage comes from the general literature and direct evidence from in vitro systems. Acetic acid, but not acetaldehyde was shown to be cytotoxic to respiratory tissue explants in vitro. Metabolism of vinyl acetate, which produces protons, induces significant intracellular pH reduction and is cytotoxic, is further experimental evidence of a linkage between pH reduction and toxicity[2]. Reductions in cellular pH exceeding homeostatic controls is reported to lead to denatured/dysfunctional cellular apparatus (enzymes)[3] and cell death[4].

Uncertainties and inconsistencies:
None identified.

Quantitative understanding:
The quantitative understanding supporting a linkage between pH reduction and cytotoxicity includes dose-response data showing pH reduction in several in vitro systems and dose-response data showing cytotoxicity data in several in vitro systems. Estimates of pH reductions associated with cytotoxic exposures to one chemical initiator, vinyl acetate, were made using biokinetic models[5].

Taxonomic applicability:
General: pH regulation is necessary for all biological systems. Disruption of cellular macromolecules with reduced pH is a physicochemical effect applicable to all biological systems.

References:
- ↑ Izumi, Torigoe, Ishiguchi, Uramoto, Yoshida, Tanabe, Ise, Murakami, Yoshida, Nomoto and Kohno (2003). Cellular pH regulators: potentially promising molecular targets for cancer chemotherapy. Cancer Treat Rev. 29: 541-549
- ↑ Bogdanffy (2002). Vinyl acetate-induced intracellular acidification: implications for risk assessment. Toxicol Sci. 66: 320-326, Lantz, Orozco and Bogdanffy (2003). Vinyl acetate decreases intracellular pH in rat nasal epithelial cells. Toxicol Sci. 75: 423-431, Budinsky, Gollapudi, Albertini, Valentine, Stavanja, Teeguarden, Fensterheim, Rick, Lardie, McFadden, Green and Recio (2013). Nonlinear responses for chromosome and gene level effects induced by vinyl acetate monomer and its metabolite, acetaldehyde in TK6 cells. Environ Mol Mutagen. 54: 755-768
- ↑ Bogdanffy (2002). Vinyl acetate-induced intracellular acidification: implications for risk assessment. Toxicol Sci. 66: 320-326
- ↑ Bogdanffy (2002). Vinyl acetate-induced intracellular acidification: implications for risk assessment. Toxicol Sci. 66: 320-326, Izumi, Torigoe, Ishiguchi, Uramoto, Yoshida, Tanabe, Ise, Murakami, Yoshida, Nomoto and Kohno (2003). Cellular pH regulators: potentially promising molecular targets for cancer chemotherapy. Cancer Treat Rev. 29: 541-549, Fais (2010). Proton pump inhibitor-induced tumour cell death by inhibition of a detoxification mechanism. J Intern Med. 267: 515-525
- ↑ Plowchalk, Andersen and Bogdanffy (1997). Physiologically Based Modeling of Vinyl Acetate Uptake, Metabolism, and Intracellular pH Changes in the Rat Nasal Cavity. Toxicology and Applied Pharmacology. 142: 386-400